# cytolethal distending toxin subunit C
KEGG ortholog K11015
Symbol: cdtC

## Functional classification
- KEGG Orthology (KO) > Brite Hierarchies > Protein families: signaling and cellular processes > Bacterial toxins
- Bacterial toxins > Type III toxins: Intracellular toxins > Others > Cytolethal distending toxin

## References
- Young VB et al. Cytolethal distending toxin sequence and activity in the enterohepatic pathogen Helicobacter hepaticus. Infect Immun 68:184-91 (2000) doi:10.1128/IAI.68.1.184-191.2000
